Curated lipid reactions of one Caenorhabditis elegans enzyme (SwissLipids):

- 1,2-di-(9Z-octadecenoyl)-sn-glycero-3-phospho-(N-(5Z,8Z,11Z,14Z-eicosatetraenoyl))-ethanolamine + H2O => H+ + 1,2-di-(9Z-octadecenoyl)-sn-glycero-3-phosphate + anandamide [RHEA:45529]
- 1 1,2-dihexadecanoyl-sn-glycero-3-phospho-(N-hexadecanoyl)-ethanolamine + 1 H2O => 1 H+ + 1 N-hexadecanoyl ethanolamine + 1 1,2-dihexadecanoyl-sn-glycero-3-phosphate [RHEA:51409]

Name of this entry: nape-2 (N-acyl-phosphatidylethanolamine-hydrolyzing phospholipase D 2, Q965X9), Caenorhabditis elegans.